Curated chemical-gene interactions, Comparative Toxicogenomics Database
Organism: Mus musculus

The compound binds to protein:
- Chrna3, Chrna4 (PMID 17203487)

Interactions in context:
- Tretinoin promotes the reaction [the compound binds to CHRNA3 protein] (PMID 17203487)
- Tretinoin promotes the reaction [the compound binds to CHRNA4 protein] (PMID 17203487)

Effects on cell and tissue processes:
- the compound affects adult locomotory behavior (PMID 11708903)
- the compound affects locomotion involved in locomotory behavior (PMID 11708903)
- the compound results in increased positive regulation of cell death, in Microglia, Cell Line (PMID 23942037)

Compound: epibatidine (MeSH C082748)
